Regulator: PHO4
Species: Saccharomyces cerevisiae S288C
Database: Saccharomyces Genome Database
Regulator gene: YFR034C, phosphate-sensing transcription factor PHO4

Activated targets (1):
- PHO89 (YBR296C), Pho89p: reverse transcription polymerase chain reaction, cellular response to alkaline pH; Western blot, cellular response to alkaline pH; cellular response to alkaline pH

Targets with no stated sign (1):
- PHO8 (YDR481C), alkaline phosphatase PHO8: electrophoretic mobility shift assay
